A KEGG ortholog group

[Reactions catalysed]
N-Monomethyl-2-aminoethylphosphonate + Oxygen + H2O <=> Phosphonoacetaldehyde + Methylamine + Hydrogen peroxide (R13384)
2-Aminoethylphosphonate + Oxygen + H2O <=> Phosphonoacetaldehyde + Ammonia + Hydrogen peroxide (R13389)

[Pathways]
Phosphonate and phosphinate metabolism (map00440)
Metabolic pathways (map01100)
Microbial metabolism in diverse environments (map01120)

[Functional classification]
Enzymes > 1. Oxidoreductases > 1.5  Acting on the CH-NH group of donors > 1.5.3  With oxygen as acceptor > 1.5.3.27  this ortholog

This ortholog is 2-(methylaminoethyl)phosphonate oxidase.
KEGG ortholog K27877
Symbol: pbfD
EC: 1.5.3.27

[Cross-references]
COG: COG0665

[References]
Zangelmi E et al. Deciphering the role of recurrent FAD-dependent enzymes in bacterial phosphonate catabolism. iScience 26:108108 (2023) doi:10.1016/j.isci.2023.108108
